Curated chemical-gene interactions, Comparative Toxicogenomics Database (part 41 of 50)
Organism: Mus musculus

- [the compound results in increased lipid catabolic process] which results in increased abundance of Malondialdehyde, in Lung (PMID 11818323)
- N-(oxo-5,6-dihydrophenanthridin-2-yl)-N,N-dimethylacetamide hydrochloride inhibits the reaction [[the compound results in increased lipid catabolic process] which results in increased abundance of Malondialdehyde], in Lung (PMID 11818323)
- PARP1 protein affects the reaction [[the compound results in increased lipid catabolic process] which results in increased abundance of Malondialdehyde], in Lung (PMID 11818323)
- Plant Extracts inhibits the reaction [[the compound co-treated with Galactosamine] results in increased lipid catabolic process], in Liver (PMID 30236599)
- Resveratrol inhibits the reaction [the compound results in increased lipid catabolic process], in Lung (PMID 23921197)
- Rutin promotes the reaction [the compound results in decreased lipid catabolic process], in Heart (PMID 29743444)
- S-allylcysteine inhibits the reaction [[[the compound co-treated with Galactosamine] affects lipid catabolic process] which results in increased abundance of Malondialdehyde], in Liver (PMID 32453893)
- Saponins inhibits the reaction [the compound results in increased lipid catabolic process], in Lung (PMID 26363199)
- sesamol inhibits the reaction [the compound results in increased lipid catabolic process], in RAW 264.7 Cells (PMID 30261164)
- Silymarin inhibits the reaction [[the compound co-treated with Galactosamine] results in increased lipid catabolic process], in Liver (PMID 30236599)
- Sirolimus inhibits the reaction [[Ethylene Chlorohydrin co-treated with the compound] results in increased lipid catabolic process], in Liver (PMID 31499194)
- zinc protoporphyrin inhibits the reaction [sesamol inhibits the reaction [the compound results in increased lipid catabolic process]], in RAW 264.7 Cells (PMID 30261164)
- [Ethylene Chlorohydrin co-treated with the compound] results in increased lipid droplet formation, in Liver (PMID 31499194)
- Sirolimus inhibits the reaction [[Ethylene Chlorohydrin co-treated with the compound] results in increased lipid droplet formation], in Liver (PMID 31499194)
- the compound results in increased lipid droplet organization, in Bone Marrow, Macrophages (PMID 22869926)
- Quercetin inhibits the reaction [the compound results in increased lipid droplet organization], in Bone Marrow, Macrophages (PMID 22869926)
- 2'-hydroxyflavanone inhibits the reaction [the compound results in increased lipid oxidation], in RAW 264.7 Cells (PMID 32800949)
- 2'-hydroxyflavanone inhibits the reaction [[the compound results in increased lipid oxidation] which results in increased abundance of Lipid Peroxides], in RAW 264.7 Cells (PMID 32800949)
- 6,7-dihydroxyflavone inhibits the reaction [[the compound affects lipid oxidation] which results in increased abundance of Malondialdehyde], in RAW 264.7 Cells (PMID 38053484)
- 7-hydroxyflavone inhibits the reaction [[the compound affects lipid oxidation] which results in increased abundance of Malondialdehyde], in RAW 264.7 Cells (PMID 38053484)
- 8-oxoberberine inhibits the reaction [[the compound co-treated with Galactosamine] results in increased lipid oxidation], in Liver (PMID 35691465)
- 8-oxoberberine inhibits the reaction [[[the compound co-treated with Galactosamine] results in increased lipid oxidation] which results in increased abundance of Malondialdehyde], in Liver (PMID 35691465)
- Berberine inhibits the reaction [[the compound co-treated with Galactosamine] results in increased lipid oxidation], in Liver (PMID 35691465)
- Berberine inhibits the reaction [[[the compound co-treated with Galactosamine] results in increased lipid oxidation] which results in increased abundance of Malondialdehyde], in Liver (PMID 35691465)
- coagulin-L inhibits the reaction [the compound results in increased lipid oxidation], in Plasma (PMID 27568862)
- coagulin-L inhibits the reaction [the compound results in increased lipid oxidation], in Liver (PMID 27568862)
- coagulin-L inhibits the reaction [[the compound results in increased lipid oxidation] which results in increased abundance of 8-epi-prostaglandin F2alpha], in Plasma (PMID 27568862)
- coagulin-L inhibits the reaction [[the compound results in increased lipid oxidation] which results in increased abundance of Lipid Peroxides], in Liver (PMID 27568862)
- Dexamethasone inhibits the reaction [[the compound co-treated with IL10 protein] results in increased lipid oxidation], in Spleen (PMID 37177863)
- Dexamethasone inhibits the reaction [[[the compound co-treated with IL10 protein] results in increased lipid oxidation] which results in increased abundance of Malondialdehyde], in Liver (PMID 37177863)
- Dexamethasone inhibits the reaction [[[the compound co-treated with IL10 protein] results in increased lipid oxidation] which results in increased abundance of Malondialdehyde], in Lung (PMID 37177863)
- Dexamethasone inhibits the reaction [[the compound results in increased lipid oxidation] which results in increased abundance of Malondialdehyde], in Spleen (PMID 37177863)
- Dexamethasone inhibits the reaction [[the compound results in increased lipid oxidation] which results in increased abundance of Malondialdehyde], in Liver (PMID 37177863)
- Dexamethasone inhibits the reaction [[the compound results in increased lipid oxidation] which results in increased abundance of Malondialdehyde], in Lung (PMID 37177863, 38511873, 38901789)
- Dexmedetomidine inhibits the reaction [[the compound results in increased lipid oxidation] which results in increased abundance of Malondialdehyde], in Lung (PMID 38901789)
- [Ethanol co-treated with the compound co-treated with Acetylcysteine] results in increased lipid oxidation, in Liver (PMID 37860953)
- [[Ethanol co-treated with the compound co-treated with Acetylcysteine] results in increased lipid oxidation] which results in increased abundance of Malondialdehyde, in Liver (PMID 37860953)
- [Ethanol co-treated with the compound co-treated with Silymarin] results in increased lipid oxidation, in Liver (PMID 37860953)
- [[Ethanol co-treated with the compound co-treated with Silymarin] results in increased lipid oxidation] which results in increased abundance of Malondialdehyde, in Liver (PMID 37860953)
- [Ethanol co-treated with the compound] results in increased lipid oxidation, in Liver (PMID 37860953)
- [[Ethanol co-treated with the compound] results in increased lipid oxidation] which results in increased abundance of Malondialdehyde, in Liver (PMID 37860953)
- Hemin inhibits the reaction [[the compound co-treated with Galactosamine] results in increased lipid oxidation], in Liver (PMID 35691465)
- Hemin inhibits the reaction [[[the compound co-treated with Galactosamine] results in increased lipid oxidation] which results in increased abundance of Malondialdehyde], in Liver (PMID 35691465)
- hibifolin inhibits the reaction [[the compound results in increased lipid oxidation] which results in increased abundance of Malondialdehyde], in Lung (PMID 38511873)
- HSPA12B protein affects the reaction [Dexmedetomidine inhibits the reaction [[the compound results in increased lipid oxidation] which results in increased abundance of Malondialdehyde]], in Lung (PMID 38901789)
- HSPA12B protein inhibits the reaction [[the compound results in increased lipid oxidation] which results in increased abundance of Malondialdehyde], in Lung (PMID 38901789)
- the compound affects lipid oxidation, in RAW 264.7 Cells (PMID 38053484)
- [the compound affects lipid oxidation] which results in increased abundance of Malondialdehyde, in RAW 264.7 Cells (PMID 38053484)
- [the compound co-treated with Galactosamine] results in increased lipid oxidation, in Liver (PMID 35691465)
- [[the compound co-treated with Galactosamine] results in increased lipid oxidation] which results in increased abundance of Malondialdehyde, in Liver (PMID 35691465)
- [the compound co-treated with IL10 protein] results in increased lipid oxidation, in Spleen (PMID 37177863)
- [the compound co-treated with IL10 protein] results in increased lipid oxidation, in Liver (PMID 37177863)
- [the compound co-treated with IL10 protein] results in increased lipid oxidation, in Lung (PMID 37177863)
- [[the compound co-treated with IL10 protein] results in increased lipid oxidation] which results in increased abundance of Malondialdehyde, in Liver (PMID 37177863)
- [[the compound co-treated with IL10 protein] results in increased lipid oxidation] which results in increased abundance of Malondialdehyde, in Lung (PMID 37177863)
- the compound promotes the reaction [Polystyrenes results in increased lipid oxidation], in Spleen (PMID 35833596)
- the compound promotes the reaction [[Polystyrenes results in increased lipid oxidation] which results in increased abundance of Malondialdehyde], in Spleen (PMID 35833596)
- the compound results in increased lipid oxidation, in Plasma (PMID 27568862)
- the compound results in increased lipid oxidation, in Liver (PMID 27568862, 37177863)
- the compound results in increased lipid oxidation, in Lung (PMID 37177863, 38511873, 38901789)
- the compound results in increased lipid oxidation, in RAW 264.7 Cells (PMID 32800949)
- the compound results in increased lipid oxidation, in Spleen (PMID 37177863)
- the compound results in increased lipid oxidation, in Hippocampus (PMID 37815058)
- [the compound results in increased lipid oxidation] which results in increased abundance of 8-epi-prostaglandin F2alpha, in Plasma (PMID 27568862)
- [the compound results in increased lipid oxidation] which results in increased abundance of Lipid Peroxides, in Liver (PMID 27568862)
- [the compound results in increased lipid oxidation] which results in increased abundance of Lipid Peroxides, in RAW 264.7 Cells (PMID 32800949)
- [the compound results in increased lipid oxidation] which results in increased abundance of Malondialdehyde, in Lung (PMID 37177863, 38511873, 38901789)
- [the compound results in increased lipid oxidation] which results in increased abundance of Malondialdehyde, in Spleen (PMID 37177863)
- [the compound results in increased lipid oxidation] which results in increased abundance of Malondialdehyde, in Liver (PMID 37177863)
- [the compound results in increased lipid oxidation] which results in increased abundance of Malondialdehyde, in Hippocampus (PMID 37815058)
- palmatine inhibits the reaction [[the compound results in increased lipid oxidation] which results in increased abundance of Malondialdehyde], in Hippocampus (PMID 37815058)
- Silymarin inhibits the reaction [[the compound co-treated with Galactosamine] results in increased lipid oxidation], in Liver (PMID 35691465)
- Silymarin inhibits the reaction [[[the compound co-treated with Galactosamine] results in increased lipid oxidation] which results in increased abundance of Malondialdehyde], in Liver (PMID 35691465)
- TLR4 protein affects the reaction [[the compound co-treated with IL10 protein] results in increased lipid oxidation], in Spleen (PMID 37177863)
- TLR4 protein affects the reaction [[[the compound co-treated with IL10 protein] results in increased lipid oxidation] which results in increased abundance of Malondialdehyde], in Liver (PMID 37177863)
- TLR4 protein affects the reaction [[[the compound co-treated with IL10 protein] results in increased lipid oxidation] which results in increased abundance of Malondialdehyde], in Lung (PMID 37177863)
- TLR4 protein affects the reaction [[the compound results in increased lipid oxidation] which results in increased abundance of Malondialdehyde], in Spleen (PMID 37177863)
- TLR4 protein affects the reaction [[the compound results in increased lipid oxidation] which results in increased abundance of Malondialdehyde], in Liver (PMID 37177863)
- TLR4 protein affects the reaction [[the compound results in increased lipid oxidation] which results in increased abundance of Malondialdehyde], in Lung (PMID 37177863)
- TLR4 protein affects the reaction [TNFRSF1A protein affects the reaction [[the compound co-treated with IL10 protein] results in increased lipid oxidation]], in Spleen (PMID 37177863)
- TLR4 protein affects the reaction [TNFRSF1A protein affects the reaction [[[the compound co-treated with IL10 protein] results in increased lipid oxidation] which results in increased abundance of Malondialdehyde]], in Liver (PMID 37177863)
- TLR4 protein affects the reaction [TNFRSF1A protein affects the reaction [[[the compound co-treated with IL10 protein] results in increased lipid oxidation] which results in increased abundance of Malondialdehyde]], in Lung (PMID 37177863)
- TLR4 protein affects the reaction [TNFRSF1A protein affects the reaction [[the compound results in increased lipid oxidation] which results in increased abundance of Malondialdehyde]], in Spleen (PMID 37177863)
- [TLR4 protein co-treated with TNFRSF1A protein] affects the reaction [[the compound co-treated with IL10 protein] results in increased lipid oxidation], in Spleen (PMID 37177863)
- [TLR4 protein co-treated with TNFRSF1A protein] affects the reaction [[[the compound co-treated with IL10 protein] results in increased lipid oxidation] which results in increased abundance of Malondialdehyde], in Liver (PMID 37177863)
- [TLR4 protein co-treated with TNFRSF1A protein] affects the reaction [[[the compound co-treated with IL10 protein] results in increased lipid oxidation] which results in increased abundance of Malondialdehyde], in Lung (PMID 37177863)
- TNFRSF1A protein affects the reaction [[the compound co-treated with IL10 protein] results in increased lipid oxidation], in Spleen (PMID 37177863)
- TNFRSF1A protein affects the reaction [[[the compound co-treated with IL10 protein] results in increased lipid oxidation] which results in increased abundance of Malondialdehyde], in Liver (PMID 37177863)
- TNFRSF1A protein affects the reaction [[[the compound co-treated with IL10 protein] results in increased lipid oxidation] which results in increased abundance of Malondialdehyde], in Lung (PMID 37177863)
- TNFRSF1A protein affects the reaction [[the compound results in increased lipid oxidation] which results in increased abundance of Malondialdehyde], in Spleen (PMID 37177863)
- TNFRSF1A protein affects the reaction [[the compound results in increased lipid oxidation] which results in increased abundance of Malondialdehyde], in Liver (PMID 37177863)
- TNFRSF1A protein affects the reaction [[the compound results in increased lipid oxidation] which results in increased abundance of Malondialdehyde], in Lung (PMID 37177863)
- TNFRSF1A protein affects the reaction [TLR4 protein affects the reaction [[the compound co-treated with IL10 protein] results in increased lipid oxidation]], in Spleen (PMID 37177863)
- TNFRSF1A protein affects the reaction [TLR4 protein affects the reaction [[[the compound co-treated with IL10 protein] results in increased lipid oxidation] which results in increased abundance of Malondialdehyde]], in Liver (PMID 37177863)
- TNFRSF1A protein affects the reaction [TLR4 protein affects the reaction [[[the compound co-treated with IL10 protein] results in increased lipid oxidation] which results in increased abundance of Malondialdehyde]], in Lung (PMID 37177863)
- TNFRSF1A protein affects the reaction [TLR4 protein affects the reaction [[the compound results in increased lipid oxidation] which results in increased abundance of Malondialdehyde]], in Spleen (PMID 37177863)
- zinc protoporphyrin inhibits the reaction [8-oxoberberine inhibits the reaction [[the compound co-treated with Galactosamine] results in increased lipid oxidation]], in Liver (PMID 35691465)
- zinc protoporphyrin inhibits the reaction [8-oxoberberine inhibits the reaction [[[the compound co-treated with Galactosamine] results in increased lipid oxidation] which results in increased abundance of Malondialdehyde]], in Liver (PMID 35691465)
- [Dextran Sulfate affects lipopolysaccharide biosynthetic process] which results in increased abundance of the compound, in Plasma (PMID 34964214)
- [Diazinon results in increased lipopolysaccharide biosynthetic process] which results in increased abundance of the compound, in Serum (PMID 28369659)
- [Streptozocin affects lipopolysaccharide biosynthetic process] which results in increased abundance of the compound, in Plasma (PMID 34964214)
- [[Streptozocin co-treated with Dextran Sulfate] affects lipopolysaccharide biosynthetic process] which results in increased abundance of the compound, in Plasma (PMID 34964214)
- [[Air Pollutants results in increased abundance of Particulate Matter] which affects lipopolysaccharide metabolic process] which results in increased abundance of the compound, in Serum (PMID 39979029)
- [[Air Pollutants results in increased abundance of Particulate Matter] which affects lipopolysaccharide metabolic process] which results in increased abundance of the compound, in Liver (PMID 39979029)
- [Cadmium affects lipopolysaccharide metabolic process] which results in increased abundance of the compound, in Serum (PMID 35934034)
- [Cadmium affects lipopolysaccharide metabolic process] which results in increased abundance of the compound, in Liver (PMID 35934034)
- Cholecalciferol inhibits the reaction [[Dextran Sulfate affects lipopolysaccharide metabolic process] which results in increased abundance of the compound], in Serum (PMID 38588969)
- Cholecalciferol inhibits the reaction [[Dextran Sulfate affects lipopolysaccharide metabolic process] which results in increased abundance of the compound], in Liver (PMID 38588969)
- [Dextran Sulfate affects lipopolysaccharide metabolic process] which results in increased abundance of the compound, in Plasma (PMID 27995407)
- [Dextran Sulfate affects lipopolysaccharide metabolic process] which results in increased abundance of the compound, in Serum (PMID 38588969)
- [Dextran Sulfate affects lipopolysaccharide metabolic process] which results in increased abundance of the compound, in Liver (PMID 38588969)
- [Dietary Fats affects lipopolysaccharide metabolic process] which results in increased abundance of the compound, in Serum (PMID 33265944)
- [Dietary Fats affects lipopolysaccharide metabolic process] which results in increased abundance of the compound, in Plasma (PMID 32735172)
- [Dietary Fats results in increased lipopolysaccharide metabolic process] which results in increased abundance of the compound, in Serum (PMID 32148030)
- embelin inhibits the reaction [[Dietary Fats affects lipopolysaccharide metabolic process] which results in increased abundance of the compound], in Plasma (PMID 32735172)
- fexaramine inhibits the reaction [[Cadmium affects lipopolysaccharide metabolic process] which results in increased abundance of the compound], in Serum (PMID 35934034)
- fexaramine inhibits the reaction [[Cadmium affects lipopolysaccharide metabolic process] which results in increased abundance of the compound], in Liver (PMID 35934034)
- HU 211 inhibits the reaction [[Dextran Sulfate affects lipopolysaccharide metabolic process] which results in increased abundance of the compound], in Plasma (PMID 27995407)
- [Methamphetamine affects lipopolysaccharide metabolic process] which results in increased abundance of the compound, in Serum (PMID 36720452)
- obeticholic acid inhibits the reaction [[Methamphetamine affects lipopolysaccharide metabolic process] which results in increased abundance of the compound], in Serum (PMID 36720452)
- Orlistat inhibits the reaction [[Dietary Fats affects lipopolysaccharide metabolic process] which results in increased abundance of the compound], in Plasma (PMID 32735172)
- [[Polypropylenes results in increased abundance of Microplastics] which affects lipopolysaccharide metabolic process] which results in increased abundance of the compound, in Serum (PMID 40042913)
- [Radon affects lipopolysaccharide metabolic process] which results in increased abundance of the compound, in Serum (PMID 36738820)
- [Rutin affects lipopolysaccharide metabolic process] which results in increased abundance of the compound, in Serum (PMID 39053873)
- [[Rutin co-treated with Zearalenone] affects lipopolysaccharide metabolic process] which results in increased abundance of the compound, in Cecum (PMID 39053873)
- Rutin inhibits the reaction [[Zearalenone affects lipopolysaccharide metabolic process] which results in increased abundance of the compound], in Serum (PMID 39053873)
- Rutin inhibits the reaction [[Zearalenone affects lipopolysaccharide metabolic process] which results in increased abundance of the compound], in Liver (PMID 39053873)
- [Zearalenone affects lipopolysaccharide metabolic process] which results in increased abundance of the compound, in Cecum (PMID 39053873)
- [Zearalenone affects lipopolysaccharide metabolic process] which results in increased abundance of the compound, in Serum (PMID 39053873)
- [Zearalenone affects lipopolysaccharide metabolic process] which results in increased abundance of the compound, in Liver (PMID 39053873)
- acanthoic acid inhibits the reaction [[Ethanol results in increased lipopolysaccharide transport] which results in increased abundance of the compound], in Serum (PMID 28964808)
- [Ethanol results in increased lipopolysaccharide transport] which results in increased abundance of the compound, in Serum (PMID 28964808)
- [[kukoamine B binds to ASGR1 protein] which results in increased lipopolysaccharide transport] which results in increased uptake of the compound, in Liver, Hepatocytes (PMID 27542278)
- [kukoamine B results in decreased lipopolysaccharide transport] which results in decreased abundance of the compound, in Liver, Kupffer Cells (PMID 27542278)
- [kukoamine B results in increased lipopolysaccharide transport] which results in decreased abundance of the compound, in Serum (PMID 27542278)
- [kukoamine B results in increased lipopolysaccharide transport] which results in increased abundance of the compound, in Liver, Hepatocytes (PMID 27542278)
- F3 protein promotes the reaction [[Monocrotaline co-treated with the compound] results in increased lipoprotein oxidation], in Liver (PMID 22407844)
- F3 protein promotes the reaction [[Monocrotaline co-treated with the compound] results in increased lipoprotein oxidation], in Plasma (PMID 22407844)
- F3 protein promotes the reaction [[[Monocrotaline co-treated with the compound] results in increased lipoprotein oxidation] which results in increased abundance of malondialdehyde-low density lipoprotein, mouse], in Liver (PMID 22407844)
- F3 protein promotes the reaction [[[Monocrotaline co-treated with the compound] results in increased lipoprotein oxidation] which results in increased abundance of malondialdehyde-low density lipoprotein, mouse], in Plasma (PMID 22407844)
- [Monocrotaline co-treated with the compound] results in increased lipoprotein oxidation, in Liver (PMID 22407844)
- [Monocrotaline co-treated with the compound] results in increased lipoprotein oxidation, in Plasma (PMID 22407844)
- [[Monocrotaline co-treated with the compound] results in increased lipoprotein oxidation] which results in increased abundance of malondialdehyde-low density lipoprotein, mouse, in Liver (PMID 22407844)
- [[Monocrotaline co-treated with the compound] results in increased lipoprotein oxidation] which results in increased abundance of malondialdehyde-low density lipoprotein, mouse, in Plasma (PMID 22407844)
- Fast Green FCF inhibits the reaction [the compound results in decreased locomotion involved in locomotory behavior] (PMID 31139084)
- the compound affects locomotion involved in locomotory behavior (PMID 37815058)
- [the compound co-treated with Paraquat] results in decreased locomotion involved in locomotory behavior (PMID 32247534)
- the compound results in decreased locomotion involved in locomotory behavior (PMID 30053448, 31139084, 32014511)
- LRRK2 protein affects the reaction [[the compound co-treated with Paraquat] results in decreased locomotion involved in locomotory behavior] (PMID 32247534)
- palmatine inhibits the reaction [the compound affects locomotion involved in locomotory behavior] (PMID 37815058)
- the compound results in increased lymphocyte activation, in B-Lymphocytes, Cell Line (PMID 12883080, 18483191)
- the compound results in increased lymphocyte activation, in B-Lymphocytes (PMID 21212295)
- the compound results in increased lymphocyte activation, in Spleen (PMID 7558147)
- Tetrachlorodibenzodioxin inhibits the reaction [the compound results in increased lymphocyte activation], in B-Lymphocytes (PMID 21212295)
- the compound affects lymphocyte homeostasis, in Blood (PMID 33038329)
- the compound results in decreased lymphocyte migration, in Lung, Lymphocytes (PMID 28177269)
- decabromobiphenyl ether inhibits the reaction [the compound results in increased lymphocyte proliferation], in Spleen, Lymphocytes (PMID 33571618)
- [ethion co-treated with the compound] results in increased lymphocyte proliferation, in Lung (PMID 30225615)
- [the compound co-treated with ethion] results in decreased lymphocyte proliferation, in Blood (PMID 30225615)
- the compound results in increased lymphocyte proliferation, in Lung (PMID 30225615)
- the compound results in increased lymphocyte proliferation, in Spleen, Lymphocytes (PMID 33571618)
- carveol inhibits the reaction [the compound results in increased macrophage activation], in RAW 264.7 Cells (PMID 37967808)
- [carveol inhibits the reaction [the compound results in increased macrophage activation]] which results in decreased expression of CD86 protein, in RAW 264.7 Cells (PMID 37967808)
- carveol inhibits the reaction [[the compound results in increased macrophage activation] which results in increased expression of IL1B mRNA], in RAW 264.7 Cells (PMID 37967808)
- carveol inhibits the reaction [[the compound results in increased macrophage activation] which results in increased expression of IL6 mRNA], in RAW 264.7 Cells (PMID 37967808)
- [carveol inhibits the reaction [the compound results in increased macrophage activation]] which results in increased expression of MRC1 protein, in RAW 264.7 Cells (PMID 37967808)
- carveol inhibits the reaction [[the compound results in increased macrophage activation] which results in increased expression of NOS2 mRNA], in RAW 264.7 Cells (PMID 37967808)
- carveol inhibits the reaction [[the compound results in increased macrophage activation] which results in increased expression of TNF mRNA], in RAW 264.7 Cells (PMID 37967808)
- Curcumin inhibits the reaction [[the compound co-treated with IFNG protein] results in increased macrophage activation], in RAW 264.7 Cells (PMID 34470535)
- [Irinotecan co-treated with the compound] results in increased macrophage activation, in Bone Marrow, Macrophages (PMID 26431797)
- [the compound co-treated with IFNG protein] results in increased macrophage activation, in Macrophages, Cell Line (PMID 11529938)
- [the compound co-treated with IFNG protein] results in increased macrophage activation, in Macrophages, Peritoneal, Cells, Cultured (PMID 10205001)
- [the compound co-treated with IFNG protein] results in increased macrophage activation, in RAW 264.7 Cells (PMID 29730267, 34470535)
- [the compound co-treated with IFNG protein] results in increased macrophage activation, in Bone Marrow, Macrophages, Cells, Cultured (PMID 29730267)
- [the compound co-treated with IFNG protein] results in increased macrophage activation, in Synovial Membrane, Macrophages (PMID 36988325)
- [the compound co-treated with IFNG protein] results in increased macrophage activation, in Intestines, Macrophages (PMID 36281492)
- the compound results in increased macrophage activation, in Macrophages, Cell Line (PMID 16325779, 8881633)
- the compound results in increased macrophage activation, in Lung, Macrophages (PMID 17084265)
- the compound results in increased macrophage activation, in Aorta, Macrophages (PMID 17084265)
- the compound results in increased macrophage activation, in Liver, Kupffer Cells (PMID 28500084)
- the compound results in increased macrophage activation, in RAW 264.7 Cells (PMID 37510359, 37967808)
- [the compound results in increased macrophage activation] which results in increased expression of IL1B mRNA, in RAW 264.7 Cells (PMID 37967808)
- [the compound results in increased macrophage activation] which results in increased expression of IL6 mRNA, in RAW 264.7 Cells (PMID 37967808)
- [the compound results in increased macrophage activation] which results in increased expression of NOS2 mRNA, in RAW 264.7 Cells (PMID 37967808)
- [the compound results in increased macrophage activation] which results in increased expression of TNF mRNA, in RAW 264.7 Cells (PMID 37967808)
- Naloxone inhibits the reaction [the compound results in increased macrophage activation], in Lung, Macrophages (PMID 17084265)
- Naloxone inhibits the reaction [the compound results in increased macrophage activation], in Aorta, Macrophages (PMID 17084265)
- NLRP3 protein affects the reaction [[the compound co-treated with IFNG protein] results in increased macrophage activation], in Synovial Membrane, Macrophages (PMID 36988325)
- Sulfasalazine inhibits the reaction [[the compound co-treated with IFNG protein] results in increased macrophage activation], in Macrophages, Cell Line (PMID 11529938)
- sulphoraphene inhibits the reaction [[the compound co-treated with IFNG protein] results in increased macrophage activation], in Synovial Membrane, Macrophages (PMID 36988325)

Compound: Lipopolysaccharides (MeSH D008070)
